Organism: Rattus norvegicus
Source: PhosphoSitePlus regulatory sites

Modified sites with a known effect (4):
- T220 phosphorylation: PSASSPGtPAKTPQP | function: intracellular localization | process: cell cycle regulation | note: Regulation of mitotic golgi disassembly and reassembly; inactivation of T220/T224, and eventually S277partial dephosphorylation | PMID 23259055
- T224 phosphorylation: SPGTPAKtPQPNAFP | function: intracellular localization | process: cell cycle regulation | note: Regulation of mitotic golgi disassembly and reassembly; inactivation of T220/T224, and eventually S277partial dephosphorylation | PMID 23259055
- S277 phosphorylation: EQLPGPGsPGHGTAD | function: activity, induced; acetylation; molecular association, regulation; intracellular localization | process: cell cycle regulation; cytoskeletal reorganization; signaling pathway regulation | note: Regulation of mitotic golgi disassembly and reassembly; Golgi cisternae unstacking and orientation during motility; Golgi fragmentation; inactivation of T220/T224, and eventually S277partial dephosphorylation; inhibits acetylation and microtube stabilization, induce unlinking of Golgi complex and JNK/ERK signaling pathway regulation | PMID 15834132; 18762583; 23259055; 25948586; 31336000
- S376 phosphorylation: FEISFPDsPGSQAQV | function: intracellular localization | process: cell cycle regulation | note: Regulation of mitotic golgi disassembly and reassembly; inactivation of T220/T224, and eventually S277partial dephosphorylation | PMID 23259055

Protein: Gorasp1 (golgi reassembly stacking protein 1)
Protein type: Vesicle
UniProt: O35254
